A compound

## Properties
* Formula: Al(OH)2
* Exact mass: 60.987
* Mol weight: 60.9962

The compound described above: Dihydroxyaluminum
KEGG compound C17381

## Cross-references
* PubChem: 96023734
* ChEBI: 81047
